IL15RA
Type: protein
Organism: Homo sapiens
Identifier: Q13261
Protein name: Interleukin-15 receptor subunit alpha

Targets:
- IL15RA up-regulates JAK1. PMID 30029643
- IL15RA up-regulates JAK3. PMID 30029643
- IL15RA up-regulates TIMP3 (indirect). PMID 30029643
- IL15RA up-regulates TYK2. PMID 30029643
- IL15RA down-regulates the activity of PPARG (indirect). PMID 30029643
- IL15RA up-regulates IL2RB by binding. PMID 17709786
- IL15RA up-regulates JAK3 by phosphorylation. PMID 30029643